Possible Homo sapiens genes, matched automatically to the figure's text: TYRP1, CISH, KAT2B

Caption: Mandelate and β-ketoadipate pathways in P. putida. The mandelate pathway in Pseudomonas putida ATCC 12633 is shown in dark gray, and the conversion of benzoylformate to benzaldehyde by a benzoylformate decarboxylase (MdlC) is highlighted. The β-ketoadipate pathway (gray) also exists in the majority of all pseudomonads. Additionally, P. putida KT2440 and P. putida DSM50198 possess a benzaldehyde dehydrogenase of unknown function. The metabolization of succinyl-CoA and acetyl-CoA via the tricarboxylic acid cycle is shown in light gray. MdlA, mandelate racemase; MdlB, S-mandelate dehydrogenase; MdlDE, NAD+- and NADP+-benzaldehyde dehydrogenases; BenABC, benzoate dioxygenase; BenD, 2-hydro-1,2-dihydroxybenzoate dehydrogenase; CatA, catechol-1,2-dioxygenase; CatB, cis,cis-muconate lactonizing enzyme (cycloisomerase); CatC, muconolactone isomerase; PcaD, β-ketoadipate enolactone hydrolase I; PcaIJ, β-ketoadipate succinyl-CoA transferase subunit; PcaF, β-ketoadipyl CoA thiolase; TCA, tricarboxylic acid.
Paper: Identification of Novel Benzoylformate Decarboxylases by Growth Selection  . Helge Henning, et al. Appl Environ Microbiol. 2006 Dec;72(12):7510-7517. PMC1694272, FIG. 1
Pathway figure: Mandelate and Beta-ketoadipate pathways in P
